Target: PCDH1
Organism: Homo sapiens
Identifier: Q08174
Protein name: Protocadherin-1

Regulation collected from pathway and interaction resources:
Binding partners, no direction known: ATF7IP [HPRD, SPIKE; PMID 15231748]; SMAD3 [HPRD, SPIKE; PMID 15231748, 16189514]

Intercellular roles and location: adhesion, cell adhesion, cell surface, intracellular, plasma membrane, plasma membrane transmembrane, transmembrane